EC 2.7.8.45: teichoic acid glycerol-phosphate transferase (BRENDA)
MetaCyc pathways: poly(ribitol phosphate) wall teichoic acid biosynthesis II (S. aureus)

Protein:
- tarF (Q2G1C1); Staphylococcus aureus, Staphylococcus aureus NCTC 8325 [Brown 2008, Brown 2010, DElia 2006]

Substrates and products:
- CDP-glycerol + 4-O-[(2R)-1-glycerophospho]-N-acetyl-beta-D-mannosaminyl-(1->4)-N-acetyl-alpha-D-glucosaminyl-diphospho-ditrans,octacis-undecaprenol -> CDP + 4-O-di[(2R)-1-glycerophospho]-N-acetyl-beta-D-mannosaminyl-(1->4)-N-acetyl-alpha-D-glucosaminyl-diphospho-ditrans,octacis-undecaprenol (product: enzyme TarF adds one unit of glycerol-3-phosphate to 4-O-[(2R)-1-glycerophospho]-N-acetyl-beta-D-mannosaminyl-(1->4)-N-acetyl-alpha-D-glucosaminyl-diphospho-ditrans,octacis-undecaprenol to produce (glycerol-3-phosphate)2-ManNAc-beta-(1,4)-GlcNAc-diphospho-lipid); Staphylococcus aureus, Staphylococcus aureus NCTC 8325 [Brown 2008]
- CDP-glycerol + 4-O-[(2R)-1-glycerophospho]-N-acetyl-beta-D-mannosaminyl-(1->4)-N-acetyl-alpha-D-glucosaminyl-diphospho-ditrans,octacis-undecaprenol -> CDP + 4-O-di[(2R)-1-glycerophospho]-N-acetyl-beta-D-mannosaminyl-(1->4)-N-acetyl-alpha-D-glucosaminyl-diphospho-ditrans,octacis-undecaprenol (product: transfer of a single glycerol-phosphate unit. Under high enzyme and substrate concentrations for prolonged reaction times, an additional product containing three glycerol-phosphate units can also be observed); Staphylococcus aureus, Staphylococcus aureus NCTC 8325 [Brown 2010]

Function:
- physiological function (Staphylococcus aureus requires a glycerol-phosphate primase called TarF in order make polyribitol-phosphate-wall teichoic acids. TarF is essentisal in wild-type background but can be deleted in a strain expression Bacillus subtilis TarK-TarL); Staphylococcus aureus [Brown 2010]
- physiological function (gene product TarF is essential for viability. Staphylococcus aureus shows a lethal gain-of-function mechanism where lesions beyond the initial step in wall teichoic acid biosynthesis render Staphylococcus aureus nonviable); Staphylococcus aureus [DElia 2006]
- physiological function (gene products TarA, TarB, TarF, and TarL are required to convert the GlcNAc-diphosphate-lipid product of TarO to the full-length polyribitol polymer); Staphylococcus aureus [Brown 2008]

Cloning:
- expression in Escherichia coli; Staphylococcus aureus [Brown 2008]

Names used:
- SAOUHSC_00223; Staphylococcus aureus [Brown 2008]
- tarF; Staphylococcus aureus [Brown 2008, DElia 2006]

References:
[Brown 2008] Brown, S.; Zhang, Y.; Walker, S. a revised pathway proposed for Staphylococcus aureus wall teichoic acid biosynthesis based on in vitro reconstitution of the intracellular steps (2008), Chem. Biol., 15, 12-21.
[Brown 2010] Brown, S.; Meredith, T.; Swoboda, J.; Walker, S. Staphylococcus aureus and Bacillus subtilis W23 make polyribitol wall teichoic acids using different enzymatic pathways (2010), Chem. Biol., 17, 1101-1110.
[DElia 2006] DElia, M.A.; Pereira, M.P.; Chung, Y.S.; Zhao, W.; Chau, A.; Kenney, T.J.; Sulavik, M.C.; Black, T.A.; Brown, E.D. Lesions in teichoic acid biosynthesis in Staphylococcus aureus lead to a lethal gain of function in the otherwise dispensable pathway (2006), J. Bacteriol., 188, 4183-4189.